Organism: Arabidopsis thaliana
Source: PlantGSEA

Genes (344):
AT4G24550, AT1G21065, ICS2, SHM4, AT4G25020, NADK1, scpl29, CDC2, AT1G44180, AT1G30670, PUT2, EDS1, SKIP3, AT3G50880, AT1G22970, MYB14, STH, AT1G22480, AT5G53670, AT3G62820, RBL10, AT3G56030, AT4G11770, AT4G24630, AT5G46940,
AT5G14080, PDIL1-6, RPP5, AT4G39600, AT1G32970, AT3G12460, AT5G53740, AT1G77810, AT5G38990, AT4G14530, AT4G25390, AT3G47030, AT3G62260, AT2G33370, AT2G45990, AT2G04790, UBC16, AT3G56890, MAP3KA, GGPS2, AT2G30710, UNE2, AT4G08690, bZIP6, ATVPS33,
AT3G46630, HK3, ALN, PRS, AT3G01410, AT1G07840, AT2G46190, XT2, AT5G61560, AT2G17340, AT4G04340, AT5G07620, MGD2, AT5G62080, AKRP, JMJ14, SS2, SDR4, AT4G03440, DOF4.3, AT3G22230, AT2G37230, AT5G46260, TPR6, GGPS4,
ISPD, AT1G28690, AT4G04690, NIP1, AT2G37240, ACR3, AT2G15900, AT5G65820, ABIL1, AST56, TIM17-2, AT3G12590, ABCA1, MCM9, ERD10, AT4G05540, PTAC4, EMB2757, AT1G79720, AT3G17450, AT4G27610, AT3G55190, PLA2-GAMMA, CYP72A11, CSLD1,
AT1G61390, IAA8, AT4G24950, AT1G64020, GSL05, AT2G44430, AT1G03390, FRO8, ENODL8, AT4G37130, AT5G08200, UFO, AT5G53320, VIP1, AT3G47610, AT1G36320, AT3G45470, AT4G19620, AT2G15690, AT5G47550, CNGC9, AT3G43970, AT2G04050, AT4G19630, SAE1A,
BGLU16, AT2G30090, VTC2, AT4G23050, PRP2, AT3G10540, AT3G07730, PSRP3/1, ATCHX13, SRS, DRT111, GRF7, NTL9, AT1G51210, AT3G04840, LACS3, AT1G12730, MOS4, FD, HMA3, AT2G19210, AT3G04350, CPSF30, AT2G42180, AT4G09860,
AGD15, AT4G11680, AT5G17010, AT1G08710, AT1G05510, XIA, BSM, LCD, AT5G08010, AT3G48630, AT4G11290, AT5G44680, FU, FUS5, AAC1, GRP14, AT3G06130, TWN2, AT1G59171, RABA1e, CRK12, CYP76C3, EIF4A-III, GGT2, AT1G68280,
LHB1B2, AT5G06740, AT5G14210, AT5G49710, AT3G32050, AT5G50270, AT5G38620, AT5G26680, AT4G04750, AT1G03106, AT4G33985, AT3G59670, UPL1, AT5G42830, RNR2A, AT1G14780, AT4G09430, AT1G01570, AT1G20300, KT1, AT5G26670, ASAT1, AFH14, AT1G36280, AT3G06710,
AGK2, AT4G36590, AT2G14850, AT1G21864, GSTU2, eEF-1Bb1, FKD1, AT3G43150, RD26, AT3G13900, AT3G42550, AT1G76920, AT4G20340, cPT1, AT2G39210, AT3G51500, AT1G28610, AT2G18840, AT3G47540, AT5G11830, AT1G32730, AT2G28600, AT2G35605, AT2G02730, WAK5,
AT1G69360, AT1G61795, AT3G58360, AT2G05410, RLP15, AT2G34810, AT5G44920, FUT8, AT5G60930, AT2G36330, PTB3, SAD1, ATAUX2-11, AT3G13175, HB6, AT1G55915, AT1G75180, iqd15, AT1G03020, BLH3, WAKL5, AT5G48370, AT1G68780, AT1G76720, AT5G46870,
EMB2770, PRA1.E, AT3G03410, AT5G53620, AT4G28800, APA1, ACA10, RBOH F, AT3G55020, CBL10, TBL18, PERK8, AT1G68670, PRMT6, MYB120, OFP15, TBL37, AT5G03930, LBD19, AT1G80990, AT1G06340, AT1G33350, SRF3, AT3G22010, CYP96A2,
PAB8, AT1G69280, EFE, DABB1, AT5G17750, RSH3, CAX9, AT2G38410, AT5G15880, AT1G72740, AT3G45390, AT1G49475, AT5G46390, VEP1, ELF7, AT3G60800, AT1G65070, AT3G17150, ERF7, AT1G60160, AOR, AT2G01810, CUL3, CYP71B36, LARP6b,
COR413-PM1, AT3G27180, AT3G53640, PDF1, AT2G35450, AT2G18370, SCY1, AT5G41980, AT4G04760, AT4G14000, CCA1, AT3G06780, SUC9, APPR6, AT4G15096, AT1G03890, ATUBC2-1, TET11, AT1G17500, AT2G39850, RTNLB3, AT4G36600, AT2G01310, AT4G01700, AT5G60160,
SEC5A, AT5G58400, AT3G05860, TUF, AT4G33600, cpHsc70-2, AT1G63640, AT1G31850, MLO8, AT1G06960, AT2G39040, AT3G15250, GLB3, AT1G08315, AT4G21460, AT2G25760, AT2G20740, CDF3, AT3G62360

Down-regulated genes that were nonadditively expressed in allopolyploid line 1200 relative to the 1:1 parent mix--parentmix_5200_FDR_PerGeneVar (Dataset S4 PubmedID:19274085)

Gene list: GAETA_ALLOPOLYPLOID/PARENT-MIX5200_PERGENEVAR_DN
Background Studies in resynthesized Brassica napus allopolyploids indicate that homoeologous chromosome exchanges in advanced generations (S5:6) alter gene expression through the loss and doubling of homoeologous genes within the rearrangements. Rearrangements may also indirectly affect global gene expression if homoeologous copies of gene regulators within rearrangements have differential affects on the transcription of genes in networks. Methodology/Principal Findings We utilized Arabidopsis 70mer oligonucleotide microarrays for exploring gene expression in three resynthesized B. napus lineages at the S0:1 and S5:6 generations as well as their diploid progenitors B. rapa and B. oleracea. Differential gene expression between the progenitors and additive (midparent) expression in the allopolyploids were tested. The S5:6 lines differed in the number of genetic rearrangements, allowing us to test if the number of genes displaying nonadditive expression was related to the number of rearrangements. Estimates using per-gene and common variance ANOVA models indicated that 6¨C15% of 26,107 genes were differentially expressed between the progenitors. Individual allopolyploids showed nonadditive expression for 1.6¨C32% of all genes. Less than 0.3% of genes displayed nonadditive expression in all S0:1 lines and 0.1¨C0.2% were nonadditive among all S5:6 lines. Differentially expressed genes in the polyploids were over-represented by genes differential between the progenitors. The total number of differentially expressed genes was correlated with the number of genetic changes in S5:6 lines under the common variance model; however, there was no relationship using a per-gene variance model, and many genes showed nonadditive expression in S0:1 lines. Conclusions/Significance Few genes reproducibly demonstrated nonadditive expression among lineages, suggesting few changes resulted from a general response to polyploidization. Furthermore, our microarray analysis did not provide strong evidence that homoeologous rearrangements were a determinant of genome-wide nonadditive gene expression. In light of the inherent limitations of the Arabidopsis microarray to measure gene expression in polyploid Brassicas, further studies are warranted
Authors: Liming Lai and Xijin Ge
Collection: Literature
